Biopolymer metabolism in Streptomyces sp. (strain K30)

Class: Biopolymer metabolism

Member: Rubber oxygenase, gene lcp, UniProt Q3L8N0, EC 1.13.-.-
  Cofactors: heme b
  Location: Secreted
  Function: Involved in the initial step of rubber degradation (PubMed:15638519, PubMed:18606806, PubMed:22950008). Catalyzes the oxidative C-C cleavage of poly(cis-1,4-isoprene) in synthetic as well as in natural rubber by the addition of oxygen (O2) to the double bonds, leading to a mixture of oligonucleotide-isoprenoids with terminal keto and aldehyde groups (endo-type cleavage) (PubMed:24907333, PubMed:25819959). The cleavage products are of different lengths, ranging from C20 (four isoprene units) to higher oligo-isoprenoids (PubMed:24907333). Is not able to cleave low-molecular-weight substrate analogs with isoprenoid structure such as squalene (1,4-trans-isoprenoid), carotenoids, or alpha-tocopherol (PubMed:24907333).
  Evidence for the pathway: experimental (PMID:15638519, PMID:22950008)
